Organism: Lactobacillaceae
Source: RegPrecise 3
Regulator type: RNA regulatory element
Genomes: Leuconostoc mesenteroides subsp. mesenteroides ATCC 8293 (1 genes); Oenococcus oeni PSU-1 (1 genes); Lactobacillus plantarum WCFS1 (1 genes); Lactobacillus johnsonii NCC 533 (1 genes); Lactobacillus acidophilus NCFM (1 genes); Pediococcus pentosaceus ATCC 25745 (1 genes); Lactobacillus sakei subsp. sakei 23K (1 genes); Lactobacillus delbrueckii subsp. bulgaricus ATCC BAA-365 (1 genes); Lactobacillus casei ATCC 334 (1 genes); Lactobacillus fermentum IFO 3956 (1 genes); Lactobacillus salivarius subsp. salivarius UCC118 (1 genes); Lactobacillus brevis ATCC 367 (2 genes); Lactobacillus helveticus DPC 4571 (1 genes); Lactobacillus reuteri JCM 1112 (1 genes); Lactobacillus rhamnosus GG (1 genes)

Regulated gene orthologs, most conserved first:
- leuS (Leucyl-tRNA synthetase (EC 6.1.1.4)): 15 of 15 genomes (LEUM_0635, OEOE_0839, lp_1316, LJ0680, LBA1617, PEPE_0645, LSA1436, LBUL_1451, LSEI_0883, LAF_1354, LSL_0442, LVIS_1062, lhv_1726, LAR_1228, LGG_00848)
- oppA (ABC-type oligopeptide transport system, periplasmic component): 1 of 15 genomes (LVIS_0014)

Regulog: T-box(Leu) - Lactobacillaceae
Biological process: Amino acid metabolism
Effector: Leu-tRNA
Regulator family: RF00230
